Nos2: innate immunity interactions
Curated in InnateDB. Organism: Mus musculus.

- PTGS2 physically associates with Nos2 (physical association; Nos2 DNA). anti tag coimmunoprecipitation, epithelial cell, embryonic kidney cell line, PMID 16373578
- Ptgs2 physically associates with Nos2 (physical association; Ptgs2 DNA, Nos2 DNA). coimmunoprecipitation, macrophage, ascites, PMID 16373578
- Ptgs2 physically associates with Nos2 (physical association; Ptgs2 DNA, Nos2 DNA). coimmunoprecipitation, peritoneal macrophage, PMID 16373578
- Rela physically associates with Nos2 promoter (physical association; Nos2 DNA). chromatin immunoprecipitation assay, macrophage, peritoneal macrophage, PMID 24098117